8 reactions in ModelSEED biochemistry, ordered through shared intermediates.

1. R05593 (rxn03872): H2O + 6-Oxo-2-hydroxycyclohexane-1-carboxyl-CoA <=> H+ + 3-Hydroxypimelyl-CoA. EC 3.1.2.-, 3.7.1.21
2. 3-hydroxypimeloyl-CoA:NAD+ oxidoreductase (rxn03617): NAD + 3-Hydroxypimelyl-CoA <=> NADH + H+ + 3-Ketopimelyl-CoA. EC 1.1.1.259; dG'0 6.4 +/- 0.3 kcal/mol (eQuilibrator)
3. R05586 (rxn03866): CoA + 3-Ketopimelyl-CoA <=> Acetyl-CoA + Glutaryl-CoA. EC 2.3.1.-; dG'0 -7.4 +/- 0.4 kcal/mol (eQuilibrator)
4. Cyclohexa-1,5-dienecarbonyl-CoA hydro-lyase (rxn03876): H2O + Cyclohexa-1,5-dienecarbonyl-CoA <=> 6-Hydroxycyclohex-1-enecarbonyl-CoA. EC 4.2.1.100; dG'0 -0.0 +/- 0.0 kcal/mol (openTECR)
5. R05581 (rxn03863): NAD + 6-Hydroxycyclohex-1-enecarbonyl-CoA <=> NADH + H+ + 6-Ketoxycyclohex-1-ene-1-carboxyl-CoA. EC 1.1.1.-, 1.1.1.368; dG'0 4.6 +/- 0.7 kcal/mol (eQuilibrator)
6. benzoyl-CoA reductase (rxn17231): 2 ADP + 2 Phosphate + Cyclohexa-1,5-dienecarbonyl-CoA + Oxidized-ferredoxins <=> 2 H2O + 2 ATP + Benzoyl-CoA + Reduced-ferredoxins. EC 1.3.7.8
7. 6-oxocyclohex-1-ene-1-carbonyl-CoA hydro-lyase (2-hydroxy-6-oxocyclohexane-1-carbonyl-CoA-forming) (rxn40437): 6-Oxo-2-hydroxycyclohexane-1-carboxyl-CoA => H2O + 6-Ketoxycyclohex-1-ene-1-carboxyl-CoA. dG'0 -14.5 +/- 0.7 kcal/mol (eQuilibrator)
8. unnamed reaction (rxn43023): 2 ADP + 2 Phosphate + Cyclohexa-1,5-dienecarbonyl-CoA + 2 Oxidized-ferredoxins <=> 2 H2O + 2 ATP + Benzoyl-CoA + 2 Reduced-ferredoxins. EC 1.3.7.8

Name of this MetaCyc pathway: benzoyl-CoA degradation II (anaerobic)
Classes: Benzoyl-CoA Degradation; Toluene Degradation; ; Generation of Precursor Metabolite and Energy; Aromatic Compound Degradation; Degradation/Utilization/Assimilation
Contained in: benzoate fermentation (to acetate and cyclohexane carboxylate); toluene degradation VI (anaerobic); anaerobic aromatic compound degradation (Thauera aromatica)